Relations of Homo sapiens SOX1 in Comparative Toxicogenomics Database, through Pathway Commons
This database curates links between chemicals and genes. Its gene-to-gene pairs are inferred by rule, often only because both genes are linked to the same chemical, so the cited papers may not show a direct effect.

SOX1 has its expression controlled by BMP4 [PMID 34480604]; EGF [PMID 34480604]; FGF1 [PMID 34480604]; FGF2 [PMID 34480604, 37664457]; FGF9 [PMID 34480604]; HGF [PMID 34480604]; IGF1 [PMID 27271280]; INHBA [PMID 34480604]; NOG [PMID 27188386]; WNT3A [PMID 34480604].
SOX1 is affected by 17beta-estradiol [PMID 27271280]; 2,2',4,4'-Tetrabromodiphenyl ether [PMID 31326446]; 3,3',5,5'-tetrabromobisphenol A [PMID 31326446]; 9-cis-retinoic acid [PMID 36805303]; Arsenic [PMID 31135185]; Arsenic Trioxide [PMID 26705709]; CHIR 99021 [PMID 34480604]; L-ascorbic acid [PMID 34480604]; L-ascorbic acid 2-phosphate [PMID 34480604]; Silver [PMID 26551752]; XAV939 [PMID 34480604]; acrylamide [PMID 32763439]; aflatoxin B1 [PMID 27153756]; all-trans-retinoic acid [PMID 21934132, 36805303]; arotinoid acid [PMID 34480604]; benzo[a]pyrene [PMID 22316170, 27901495]; bis(2-ethylhexyl) phthalate [PMID 31163220]; bisphenol A [PMID 27271280, 31400064, 31601247, 32156529]; bucladesine [PMID 31400064]; cortisol [PMID 34480604]; decabromodiphenyl ether [PMID 31326446]; dexamethasone [PMID 34464682, 34742744]; dorsomorphin [PMID 27188386]; entinostat [PMID 26272509]; hydralazine [PMID 17183730].
SOX1 is affected by mercury dibromide [PMID 26272509, 27188386]; methotrexate [PMID 24449571]; methylmercury chloride [PMID 28001369]; methylmercury compound [PMID 31400064]; p-chloromercuribenzoic acid [PMID 26272509, 27188386]; paraquat [PMID 25314302, 30698896, 31400064, 35182771]; trichostatin A [PMID 22723015, 24935251, 26272509, 26705709, 27188386]; valproic acid [PMID 17183730, 23179753, 24383497, 25192806, 28001369, 29154799 and 1 more]; vorinostat [PMID 26272509, 27188386].